Organism: Bacillus subtilis 168
Source: DBTBS 4.1
Positions: relative to the transcription start

Activated targets (2):
Operon gutBP
  - gutB, glucitol (sorbitol) dehydrogenase: SigA promoter, site ATAAAAGTACAGTGCCGCTGTCCTTTTAT at -78:-50, Ye R, et al. (1994): DB; Ye R, et al. (1994): DP RG; Poon KK, et al. (2001): GS RG
  - gutP, H+-glucitol symporter; prophage region 3

Regulon: GutR regulon
putative helix-turn-helix type regulator; located immediately upstream of gutB and is transcribed in the opposite direction; probably acts as an activator
Regulator gene: transcriptional regulator of the glucitol operon
Factor type: Unique (ATP-GTP binding)
